A KEGG ortholog group

## Pathways
  Axon guidance (map04360)

## Functional classification
  KEGG Orthology (KO) > Brite Hierarchies > Protein families: signaling and cellular processes > GTP-binding proteins
  GTP-binding proteins > Small (monomeric) G-proteins > Rho Family > Rnd [OT]

This ortholog is Rho family GTPase 1.
KEGG ortholog K07531
Symbol: RND1

## Genes in model organisms
  Homo sapiens (human): RND1
  Mus musculus (house mouse): Rnd1
  Rattus norvegicus (rat): Rnd1
  Danio rerio (zebrafish): rnd1a, rnd1b

## References
  Aoki J et al. Rnd1, a novel rho family GTPase, induces the formation of neuritic processes in PC12 cells. Biochem Biophys Res Commun 278:604-8 (2000) PMID:11095956
